MNXR160065: Very long O-antigen consisting of 100 repeat units group O:60 to lipopolysaccharide ligase

Reaction: Extracellular lipopolysaccharide group O:60 with a very long O antigen polysaccharide (MNXM1092180) + undecaprenyl diphosphate (MNXM1364680) = Periplasmic O antigen group O:60 polysaccharide with a very long chain length (100 repeat units) (MNXM1092388) + Core oligosaccharide lipid A (MNXM47647)
Not balanced or not checked.

The same reaction in each source database:
- BiGG OA60LVL (Very long O-antigen consisting of 100 repeat units group O:60 to lipopolysaccharide ligase): H+ + Undecaprenyl diphosphate + Extracellular lipopolysaccharide group O:60 with a very long O antigen polysaccharide = Core oligosaccharide lipid A + Periplasmic O antigen group O:60 polysaccharide with a very long chain length (100 repeat units)
